AGPAT4 (1-acylglycerol-3-phosphate O-acyltransferase 4 (lysophosphatidic acid acyltransferase, delta))
Signalling relations curated in SPIKE. Organism: Homo sapiens.

Interacts with: CRK [PMID 17474147]